WWP1
Type: protein
Organism: Homo sapiens
Identifier: Q9H0M0
Protein name: NEDD4-like E3 ubiquitin-protein ligase WWP1

Targets:
- WWP1 up-regulates SMAD7 by binding. PMID 15221015
- WWP1 destabilizes TP73 by polyubiquitination. PMID 25071155
- WWP1 up-regulates the activity of SMAD7 by relocalization. PMID 15221015
- WWP1 stabilizes AMOT by ubiquitination. PMID 24101513
- WWP1 up-regulates the activity of AMOTL2 by ubiquitination at Lys347, Lys408. PMID 34404733
- WWP1 up-regulates the activity of KLF5 by ubiquitination. PMID 34035464
- WWP1 up-regulates the activity of SMAD7 by ubiquitination. PMID 15221015
- WWP1 up-regulates the activity of TP53 by ubiquitination. PMID 16924229
- WWP1 down-regulates the quantity of NDFIP1 by ubiquitination. PMID 35264565
- WWP1 down-regulates TGFBR1 by ubiquitination. PMID 15221015